Folic Acid
Ctenopharyngodon idella, Comparative Toxicogenomics Database, MeSH D005492

Folic Acid affects the expression of mRNA:
- CAT, CHUK, CLDN12, CLDN15, CLDN3, CLDN3D, CLDNB, GSR, HAMP, IKBKB, IKBKG, IL10, IL1B, IL8, KEAP1A, KEAP1B, MTOR, MYLK, NFE2L2, NFKBIA, OCLN, RELA, SOD1, SOD2, TGFB1, TJP1, TNF (PMID 26381932)
- ATP1A1A.1 (PMID 26968494)

Folic Acid affects the activity of protein:
- CAT, GSR, LYZ, SOD1, SOD2 (PMID 26381932)

Folic Acid affects the expression of protein:
- C3 (PMID 26381932)

Effects on cell and tissue processes:
- Folic Acid affects acid phosphatase activity, in Gills (PMID 26381932)
- Folic Acid affects acid phosphatase activity, in Intestines (PMID 26968494)
- Folic Acid affects alkaline phosphatase activity, in Intestines (PMID 26968494)
- Folic Acid affects D-glutamyltransferase activity, in Intestines (PMID 26968494)
- Folic Acid affects glutathione biosynthetic process, in Intestines (PMID 26968494)
- [Folic Acid affects glutathione biosynthetic process] which affects the abundance of Glutathione, in Intestines (PMID 26968494)
- Folic Acid affects glutathione metabolic process, in Gills (PMID 26381932)
- [Folic Acid affects glutathione metabolic process] which affects the abundance of Glutathione, in Gills (PMID 26381932)
- Folic Acid affects glutathione peroxidase activity, in Gills (PMID 26381932)
- Folic Acid affects glutathione peroxidase activity, in Intestines (PMID 26968494)
- Folic Acid affects glutathione transferase activity, in Gills (PMID 26381932)
- Folic Acid affects lipid catabolic process, in Gills (PMID 26381932)
- Folic Acid affects lipid catabolic process, in Intestines (PMID 26968494)
- [Folic Acid affects lipid catabolic process] which affects the abundance of Malondialdehyde, in Gills (PMID 26381932)
- [Folic Acid affects lipid catabolic process] which affects the abundance of Malondialdehyde, in Intestines (PMID 26968494)
- Folic Acid affects protein oxidation, in Gills (PMID 26381932)
- Folic Acid affects protein oxidation, in Intestines (PMID 26968494)
- Folic Acid affects P-type sodium:potassium-exchanging transporter activity, in Intestines (PMID 26968494)
- Folic Acid affects reactive oxygen species metabolic process, in Gills (PMID 26381932)
- Folic Acid affects reactive oxygen species metabolic process, in Intestines (PMID 26968494)
- [Folic Acid affects reactive oxygen species metabolic process] which affects the abundance of Reactive Oxygen Species, in Gills (PMID 26381932)
- [Folic Acid affects reactive oxygen species metabolic process] which affects the abundance of Reactive Oxygen Species, in Intestines (PMID 26968494)
- Folic Acid affects superoxide anion generation, in Intestines (PMID 26968494)
- [Folic Acid affects superoxide anion generation] which affects the abundance of Superoxides, in Intestines (PMID 26968494)
